Caption: Multidisciplinary patient care pathway in MASH based on current guidelines and author recommendations.1, 2, 3, 29, 30, 43, 46, 62, 76, 84 ALP, alkaline phosphatase; ALT, alanine transaminase; AST, aspartate transferase; CBC, complete blood count; CMD, cardiometabolic disease; CVD, cardiovascular disease; ELF, enhanced liver fibrosis; FIB‐4, fibrosis‐4; GGT, gamma‐glutamyl transferase; HbA1c, glycated haemoglobin; LSM, liver stiffness measurement; MASH, metabolic dysfunction‐associated steatohepatitis; PCP, primary care physician; T2D, type 2 diabetes; VCTE, vibration‐controlled transient elastography
Paper: A review of multidisciplinary care in metabolic dysfunction‐associated steatohepatitis and cardiometabolic disease, with a focus on Canada. James Kim, et al. Diabetes Obes Metab. 2025 Sep 12;27(12). PMC12587250, F3
Pathway figure: Multidisciplinary patient care pathway in MASH based on current guidelines and author recommendations
